Gene cluster studied by experiment.
Organism: Clostridium cellulovorans
Genome: CP002160.1    , 3141436-3150824
Loci: Clocel_2592-Clocel_2598
Evidence: liquid chromatography and mass spectrometry, differential gene expression
PMID: 26020016

Genes in order:

Clocel_2592, 1-810 (-): transcription factor, HTH_AraC,HTH_AraC,DBD-SUPERFAMILY + 0035607,DBD-SUPERFAMILY + 0035607
Clocel_2593, 814-2610 (-): transporter, TC 8.A.59.2.1
Clocel_2594, 2621-3889 (-): signal transduction protein, SBP_bac_1
Clocel_2595, 4123-5709 (-): CAZyme, GH43_11 + CBM91
Clocel_2596, 5781-6806 (-): ABC-type sugar transport system periplasmic component-like protein
Clocel_2597, 6862-7893 (-): transporter, TC 3.A.1.2.15
Clocel_2598, 7896-9389 (-): transporter, TC 3.A.1.2.20

This is xylan degradation locus of Clostridium cellulovorans (PUL0599).